A KEGG ortholog group

Reactions catalysed
* D-Arabinose 5-phosphate <=> D-Ribulose 5-phosphate (R01530)

Pathways
* O-Antigen nucleotide sugar biosynthesis (map00541)
* Metabolic pathways (map01100)
* Biosynthesis of nucleotide sugars (map01250)

Modules
* CMP-KDO biosynthesis, ribulose-5P => CMP-KDO (M00063)

Functional classification
* KEGG Orthology (KO) > Brite Hierarchies > Protein families: metabolism > Lipopolysaccharide biosynthesis proteins
* Enzymes > 5. Isomerases > 5.3  Intramolecular oxidoreductases > 5.3.1  Interconverting aldoses and ketoses, and related compounds > 5.3.1.13  this ortholog
* Lipopolysaccharide biosynthesis proteins > Lipid A

The ortholog described above: arabinose-5-phosphate isomerase
KEGG ortholog K06041
Symbol: kdsD, kpsF
EC: 5.3.1.13

Genes in model organisms
* Arabidopsis thaliana (thale cress): SETH3
* Escherichia coli K-12 MG1655: kdsD
* Oryza sativa japonica (Japanese rice): 4328364
* Pseudomonas aeruginosa PAO1: PA4457

Cross-references
* COG: COG0794 COG0517
* GO: 0019146

References
* Sommaruga S et al. Structure prediction and functional analysis of KdsD, an enzyme involved in lipopolysaccharide biosynthesis. Biochem Biophys Res Commun 388:222-7 (2009) doi:10.1016/j.bbrc.2009.07.154
